Organism: Homo sapiens
Source: CORUM
Cell line: SHSY-5Y cells
Purification: gst pull down
Reference: PMID 15086532

Subunits (2):
- CHRM1 (cholinergic receptor muscarinic 1): Muscarinic acetylcholine receptor M1
- GPRASP2 (G protein-coupled receptor associated sorting protein 2): G-protein coupled receptor-associated sorting protein 2

Complex: CHRM1-GPRASP2 complex
GPCR-associated sorting proteins (GASPs) play an important role in the post-endocytic sorting of GPCRs. They mediate the degradation or recycling pathway, and regulate cell signaling transduction and other biological processes (PMID: 32952108).
Functions: G protein-coupled receptor signaling pathway; G protein-coupled acetylcholine receptor signaling pathway
